Urea cycle/amino group metabolism in Pseudomonas putida KT2440
Subsystem of iJN746, a genome-scale metabolic model of Pseudomonas putida KT2440. It holds 11 reactions and 14 genes.

1. Agmatinase, EC 3.5.3.11
   Agmatine + H2O => Putrescine + Urea  (cytosol)
   Genes: speB [PP_2196]
   Rhea 13929, 13931; KEGG R01157; MetaNetX MNXR95554

2. Urease, EC 3.5.1.5
   H2O + 2 H+ + Urea => CO2 + 2 Ammonium  (cytosol)
   Genes: ureA [PP_2843] and ureB [PP_2844] and ureC [PP_2845]
   Rhea 20557, 20560; KEGG R00131; MetaNetX MNXR105153

3. Acetylornithine deacetylase, EC 3.5.1.16, 3.5.1.14
   N2-Acetyl-L-ornithine + H2O => Acetate + Ornithine  (cytosol)
   Genes: argE [PP_5186]
   Rhea 15941, 15942; KEGG R00669; MetaNetX MNXR95377

4. Ornithine carbamoyltransferase, EC 2.1.3.3
   Carbamoyl phosphate + Ornithine <=> L-Citrulline + H+ + Phosphate  (cytosol)
   Genes: argI [PP_1000] or argF [PP_1079]
   Rhea 19514, 19516; KEGG R01398; MetaNetX MNXR102137

5. Ornithine Decarboxylase, EC 4.1.1.17
   H+ + Ornithine => CO2 + Putrescine  (cytosol)
   Genes: PP_0864
   Rhea 22964, 22967; KEGG R00670; MetaNetX MNXR102209

6. Ornithine transacetylase, EC 2.3.1.35
   N2-Acetyl-L-ornithine + L-Glutamate <=> N-Acetyl-L-glutamate + Ornithine  (cytosol)
   Genes: argJ [PP_1346]
   Rhea 15349, 15350; KEGG R02282; MetaNetX MNXR102221

7. Acetylglutamate kinase, EC 2.7.2.8
   N-Acetyl-L-glutamate + ATP => N-Acetyl-L-glutamyl 5-phosphate + ADP  (cytosol)
   Genes: argB [PP_5289]
   Rhea 14632, 14631; KEGG R02649; MetaNetX MNXR95256

8. N-acetyl-g-glutamyl-phosphate reductase, EC 1.2.1.38
   N-Acetyl-L-glutamate 5-semialdehyde + NADP+ + Phosphate <=> N-Acetyl-L-glutamyl 5-phosphate + H+ + NADPH  (cytosol)
   Genes: argC [PP_3633]
   Rhea 21590, 21591; KEGG R03443; MetaNetX MNXR95530

9. Acetylornithine transaminase, EC 2.6.1.11
   N2-Acetyl-L-ornithine + 2-Oxoglutarate <=> N-Acetyl-L-glutamate 5-semialdehyde + L-Glutamate  (cytosol)
   Genes: argD [PP_4481]
   Rhea 18051, 18050; KEGG R02283; MetaNetX MNXR95388

10. N-acetylglutamate synthase, EC 2.3.1.1
   Acetyl-CoA + L-Glutamate => N-Acetyl-L-glutamate + CoA + H+  (cytosol)
   Genes: argA [PP_5185] or argJ [PP_1346]
   Rhea 24295, 24292; KEGG R00259; MetaNetX MNXR95259

11. Glutamate 5-kinase, EC 2.7.2.11
   ATP + L-Glutamate => ADP + L-Glutamate 5-phosphate  (cytosol)
   Genes: proB [PP_0691]
   Rhea 14878, 14880; KEGG R00239; MetaNetX MNXR100277

Genes: speB, argC, argB, argA, argJ, argE, argD, proB, argI, argF, PP_0864, ureA, ureB, ureC